# 4-Demethylpremithramycinone
KEGG compound C12382

## Properties
* Formula: C20H16O9
* Exact mass: 400.0794
* Mol weight: 400.33

## Reactions
* 4-Demethylpremithramycinone + S-Adenosyl-L-methionine <=> Premithramycinone + S-Adenosyl-L-homocysteine (R06715, EC 2.1.1.-)

## Pathways
* Biosynthesis of type II polyketide products (map01057)
* Metabolic pathways (map01100)
* Biosynthesis of secondary metabolites (map01110)

## Modules
* Mithramycin biosynthesis, 4-demethylpremithramycinone => mithramycin (M00782)

## Classification
* Lipids > PK  Polyketides > PK13 Aromatic polyketides > PK1312 Other aromatic polyketides

## Cross-references
* PubChem: 582772
* ChEBI: 31125
* J-GLOBAL: J950.690J
